Organism: Rhodospirillum rubrum (strain ATCC 11170 / ATH 1.1.1 / DSM 467 / LMG 4362 / NCIMB 8255 / S1)

Sub-pathway: D-glyceraldehyde 3-phosphate and beta-D-fructose 6-phosphate from D-ribose 5-phosphate and D-xylulose 5-phosphate (non-oxidative stage)
Step 2 of 3: Transaldolase, gene tal (Rru_A1357), UniProt Q2RUN7, EC 2.2.1.2
  D-sedoheptulose 7-phosphate + D-glyceraldehyde 3-phosphate = D-erythrose 4-phosphate + beta-D-fructose 6-phosphate [RHEA:17053]
  Location: Cytoplasm
  Evidence for the pathway: by sequence model

Pathway: pentose phosphate pathway (carbohydrate degradation) in Rhodospirillum rubrum (strain ATCC 11170 / ATH 1.1.1 / DSM 467 / LMG 4362 / NCIMB 8255 / S1).
